A compound

## Properties
- Formula: C100H166N10O28P2
- Exact mass: 2017.1348
- Mol weight: 2018.38

## Reactions
- L-Alanyl-tRNA + Undecaprenyl-diphospho-N-acetylmuramoyl-(N-acetylglucosamine)-L-alanyl-gamma-D-glutamyl-L-lysyl-(L-alanyl)-D-alanyl-D-alanine <=> tRNA(Ala) + this compound (R08780, EC 2.3.2.-)

## Pathways
- Peptidoglycan biosynthesis (map00550)
- Metabolic pathways (map01100)

## Classification
- Lipids > PR  Prenol lipids > PR03 Polyprenols > PR0303 Bactoprenol diphosphates

The compound described above: Undecaprenyl-diphospho-N-acetylmuramoyl-(N-acetylglucosamine)-L-alanyl-gamma-D-glutamyl-L-lysyl-(L-alanyl-L-alanyl)-D-alanyl-D-alanine
KEGG compound C17549

## Cross-references
- PubChem: 96023894
- ChEBI: 81176
